Reaction: H2O + Angiotensin I <-> Angiotensin II + His-Leu-Val-IIe (SABIO-RK)
MetaNetX Reaction: MNXR130918

Homo sapiens: chymase (EC 3.4.21.39), CMA1 (P23946). Source: Multiple Determinants for theH igh Substrate Specificity of an Angiotensin II-forming Chymase from the Human Heart (PMID 1918036).
  H2O + Angiotensin I => His-Leu-Val-IIe + Angiotensin II; tissue heart; rate law Michaelis-Menten; recombinant; pH 8, 37 °C; Km(Angiotensin I) 4.8e-05 ± 7e-06 M, concentration(unknown compound) 1.08e-10 to 2.165e-09 M, kcat/Km(Angiotensin I) 5.6e+05 M^-1 s^-1, concentration(Angiotensin I) 1e-05 to 0.0007 M, kcat 27 ± 2 s^-1